obtusifoliol (cpd39571) in ModelSEED biochemistry

formula C30H50O, charge 0; SMILES C=C(CC[C@@H](C)[C@H]1CC[C@@]2(C)C3=C(CC[C@]12C)[C@@]1(C)CC[C@H](O)[C@@H](C)C1CC3)C(C)C; InChIKey MMNYKQIDRZNIKT-YLANKJTKSA-N

Synonyms: 4alpha,14-dimethyl-5alpha-ergosta-8,24(28)-dien-3beta-ol

ChEBI 17791

Formed in:
- Cycloeucalenol <=> obtusifoliol (rxn49507)
Consumed in:
- 3 O2 + obtusifoliol + 3 reduced [NADPH--hemoprotein reductase] <=> 4 H2O + Formate + 4 H+ + delta8,14 -Sterol + 3 oxidized [NADPH--hemoprotein reductase] (rxn48939)
- 3 O2 + 5 H+ + obtusifoliol + 6 reduced [2Fe-2S]-[ferredoxin] <=> 4 H2O + Formate + delta8,14 -Sterol + 6 oxidized [2Fe-2S]-[ferredoxin] (rxn54152)